MNXR176422: RXN-12437.c

Reaction: CPD-409 + H2O = Fatty-Acids + glycerol
Not balanced or not checked.
Compounds:
- CPD-409 (MNXM507034; seedM:cpd24466), C4H7O4*, charge 0, SMILES [*]C(=O)OC(CO)CO
- H2O (WATER; mnx:WATER), H2O, charge 0, SMILES [H]O[H]
- Fatty-Acids (MNXM728578; seedM:cpd27058), CHO2*, charge 0, SMILES [*]C(=O)O[H]
- glycerol (MNXM89612; chebi:17754), C3H8O3, charge 0, SMILES OCC(O)CO
EC numbers: 3.1.1.-

The same reaction in each source database:
- ModelSEED rxn22905 (RXN-12437.c): H2O + CPD-409 = H+ + Glycerol + Fatty-Acids
